Asparaginyl-tRNA synthetase, cytoplasmic (DED81, YHR019C, UniProt P38707); also called Asparagine--tRNA ligase, AsnRS

Organism: Saccharomyces cerevisiae S288C
EC: 6.1.1.22
Location: Cytoplasm
General function: Involved in nucleotide binding
Specific function: ATP + L-asparagine + tRNA(Asn) = AMP + diphosphate + L-asparaginyl-tRNA(Asn)

Reactions
Adenosine triphosphate + L-Asparagine + tRNA(Asn) => Adenosine monophosphate + Pyrophosphate + Asn-tRNA(Asn)

Metabolites
Adenosine monophosphate; Adenosine triphosphate; Pyrophosphate; L-Asparagine

Gene Ontology
Component: cell part; intracellular part; cytoplasm
Function: ligase activity, forming carbon-oxygen bonds; ligase activity, forming aminoacyl-tRNA and related compounds; catalytic activity; aminoacyl-tRNA ligase activity; nucleotide binding; ligase activity; binding; nucleoside binding; purine nucleoside binding; adenyl nucleotide binding; nucleic acid binding; adenyl ribonucleotide binding; aspartate-tRNA ligase activity; ATP binding; asparagine-tRNA ligase activity
Process: aspartyl-tRNA aminoacylation; asparaginyl-tRNA aminoacylation; metabolic process; macromolecule metabolic process; cellular macromolecule metabolic process; RNA metabolic process; ncRNA metabolic process; biosynthetic process; tRNA metabolic process; tRNA aminoacylation; tRNA aminoacylation for protein translation; macromolecule biosynthetic process; cellular macromolecule biosynthetic process; translation

References
PMID 8091229, PMID 9605503, PMID 18407956